Organism: Homo sapiens

Regulation collected from pathway and interaction resources:
1. RHOA (Transforming protein RhoA) activates [this gene product] [Cui2007, HINT, HPRD, IntAct, KEGG, Lit-BM-17, SIGNOR, SPIKE, Wang; PMID 12773565, 18218625, 15864301, 16109481, 22820501]
2. RHOD (Rho-related GTP-binding protein RhoD) activates [this gene product] [Cui2007, HINT, Wang; PMID 18218625, 33961781]
3. CDC7 (Cell division cycle 7-related protein kinase) acts on [this gene product] [HPRD, PhosphoPoint; PMID 12065429]
4. CDK1 (Cyclin-dependent kinase 1) inhibits [this gene product] [PhosphoSite, SIGNOR, iPTMnet; PMID 30816115]
5. CHEK1 (Serine/threonine-protein kinase Chk1) inhibits [this gene product] [SIGNOR; PMID 28697335]
6. Signalling regulators without a cited paper, each activates [this gene product]: ABI1, CYFIP2, IQGAP1, NCKAP1 [Wang]; AGER, MOK [KEGG]
7. MITF (Microphthalmia-associated transcription factor) induces transcription of [this gene product] [ExTRI, PAZAR, TFactS, DoRothEA confidence A; PMID 17182868, 19067971, 1999537]
8. AR (Androgen receptor) regulates transcription of [this gene product] [HTRIdb; PMID 20610535]
9. FOXP3 (Forkhead box protein P3) regulates transcription of [this gene product] [HTRIdb; PMID 20554955]
10. Phosphorylation at Thr768 by CDK1 [PhosphoSite]
11. Binding partners, no direction known: GAS7 [DOMINO, SPIKE; PMID 16055720, 16713569]; PKD2 [HPRD, SPIKE; PMID 15123714, 18388856]; PRPF40A [HINT, HPRD, Lit-BM-17, SPIKE; PMID 16055720, 15231748, 16713569]; RHOC [HINT, HPRD; PMID 18218625, 33961781, 15864301]; WBP4 [DOMINO, SPIKE; PMID 16055720]

Intercellular roles and location: intracellular, plasma membrane
NetPath pathways: Advanced glycation end-products (AGE/RAGE); T Cell Receptor (TCR)

Target: DIAPH1
Identifier: O60610
Protein name: Protein diaphanous homolog 1